NUDT6 (Homo sapiens): relations recorded in Comparative Toxicogenomics Database
Gene-to-gene relations here were derived automatically, often by joining two papers through a shared chemical. They need not mean that one gene acts on the other.

NUDT6 has its expression controlled by INS [PMID 28628672].
NUDT6 is affected by 17beta-estradiol [PMID 17404688, 31614463]; 2,3,7,8-tetrachlorodibenzodioxine [PMID 30096437, 33387578]; 3-isobutyl-1-methyl-7H-xanthine [PMID 28628672]; Arsenic [PMID 25304211]; acrylamide [PMID 32763439]; all-trans-retinoic acid [PMID 33167477]; benzo[a]pyrene [PMID 27901495]; bisphenol A [PMID 28628672, 31715268]; cisplatin [PMID 27392435]; copper(II) sulfate [PMID 19549813]; cyclosporin A [PMID 20106945, 25562108]; dexamethasone [PMID 28628672]; hydrogen peroxide [PMID 23410634]; indometacin [PMID 28628672]; menadione [PMID 23410634]; methylmercury chloride [PMID 28001369]; progesterone [PMID 17404688]; sodium arsenite [PMID 29319823]; sunitinib [PMID 31533062]; tert-butyl hydroperoxide [PMID 23410634]; trichostatin A [PMID 24935251]; urethane [PMID 28818685]; valproic acid [PMID 23179753, 25716160, 25979313, 27188386, 28001369, 29154799]; vorinostat [PMID 27188386].